Drug: Zapnometinib (USAN/INN)
KEGG drug D12473

Properties:
  Formula: C13H7ClF2INO2
  Exact mass: 408.9178
  Mol weight: 409.55

Efficacy:
  Antiviral, Mitogen-activated extracellular signal-regulated kinase (MEK) inhibitor

Targets:
  MAP2K (MEK)

Pathways of the targets:
  MAPK signaling pathway (hsa04010)
  Influenza A (hsa05164)

Classification:
  Target-based classification of drugs > Protein kinases > Serine/threonine kinases > STE group > MAP2K (MEK)

Comment:
  Treatment of severe influenza, severe hanta virus diseases, and other respiratory viral diseases including COVID-19

Cross-references:
  CAS: 303175-44-2
  PubChem: 497620886
  ChEBI: 747895
